Pathway: ethanolamine degradation
Organism: Salmonella gallinarum (strain 287/91 / NCTC 13346)

Class: Amine and polyamine degradation

Member: Ethanolamine ammonia-lyase small subunit, gene eutC (SG2488), UniProt B5RCS8, EC 4.3.1.7
  ethanolamine = acetaldehyde + NH4(+) [RHEA:15313]
  Cofactors: adenosylcob(III)alamin
  Location: Bacterial microcompartment
  Evidence for the pathway: by sequence model
